CCL2: innate immunity interactions
Curated in InnateDB. Organism: Homo sapiens.

- BCL6 physically associates with CCL2 gene (physical association; BCL6 DNA, CCL2 RNA). chromatin immunoprecipitation assay, epithelial cell of lung, lung adenocarcinoma cell line, PMID 21801248
- CCR5 physically associates with CCL2 (MCP-1) (physical association; CCL2 RNA). competition binding, epithelial cell, ovary, PMID 10477718
- KLF6 physically associates with CCL2 promoter (physical association; CCL2 RNA). chromatin immunoprecipitation assay, epithelial cell, colorectal cancer cell line, PMID 24634218
- NR3C1 physically associates with CCL2 mRNA (physical association; CCL2 RNA). anti bait coimmunoprecipitation, epithelial cell, bronchial epithelial cell line, PMID 21148795
- RELA physically associates with CCL2 promoter (physical association; CCL2 RNA). chromatin immunoprecipitation assay, dendritic cell, peripheral blood mononuclear cell, PMID 24135266
- RELA physically associates with CCL2 promoter (physical association; CCL2 RNA). chromatin immunoprecipitation assay, epithelial cell, colorectal cancer cell line, PMID 24634218
- STAT6 physically associates with CCL2 gene (physical association; CCL2 RNA). chromatin immunoprecipitation assay, epithelial cell of lung, lung adenocarcinoma cell line, PMID 21801248